EC 1.5.1.33: pteridine reductase (BRENDA) (part 1 of 6)
Reaction: 5,6,7,8-tetrahydrobiopterin + 2 NADP+ = biopterin + 2 NADPH + 2 H+
Class: Oxidoreductases > Acting on the CH-NH group of donors > With NAD+ or NADP+ as acceptor
Synonyms: EC 1.1.1.253, H region methotrexate resistance protein, LdPTR1, LmPTR1, NADPH-dependent short-chain dehydrogenase/reductase pteridine reductase, NADPH-dihydropteridine reductase, pteridine reductase, pteridine reductase 1, PTR1, reductase, dihydropteridine (reduced nicotinamide adenine dinucleotide phosphate), TbPTR1
BRENDA pathways: tetrahydrofolate metabolism
KEGG pathways: Folate biosynthesis; One carbon pool by folate
MetaCyc pathways: dTMP de novo biosynthesis (mitochondrial); folate transformations II (plants); folate transformations III (E. coli); tetrahydrofolate biosynthesis I; tetrahydromonapterin biosynthesis

Protein:
- Leishmania major, Leishmania tarentolae, Trypanosoma brucei, Trypanosoma cruzi, Leishmania donovani, no activity in Homo sapiens [Nare 1997a, Nare 1997b, Hardy 1997, Leblanc 1998, Bello 1994, Wang 1997, Luba 1998, Schuettelkopf 2005, Dawson 2006, Cavazzuti 2008, Singh 2009, Nare 2009, Kaur 2010a, Kaur 2010b, Tulloch 2010, Sienkiewicz 2010, Spinks 2011, Ong 2011, Sahi 2012, Leite 2017, Khalaf 2014, Di Pisa 2017]
- Y strain; Trypanosoma cruzi, Trypanosoma cruzi Y [Robello 1997]
- clinical isolate; Leishmania donovani [Kumar 2008]
- A0A1E1IZ95 (wild-type (WTS) and SbIII-resistant (SbR) lines); Leishmania guyanensis [de Souza Moreira 2016]
- Atu1130 (Q7CZX3) (Agrobacterium tumefaciens strain C58); Agrobacterium fabrum, Agrobacterium fabrum ATCC 33970, Agrobacterium fabrum C58 [Labine 2020]
- O09352; Leishmania amazonensis [Herrera-Acevedo 2021]
- O09352 (wild-type (WTS) and SbIII-resistant (SbR) lines); Leishmania amazonensis [de Souza Moreira 2016]
- PTR1 (A0A088SA10); Leishmania panamensis [Herrera-Acevedo 2021]
- PTR1 (A2TEY0); Leishmania sp., Leishmania sp. BK-2007 [Kazemi 2010]
- PTR1 (A4HCP1); Leishmania braziliensis [Herrera-Acevedo 2021]
- PTR1 (A4HCP1) (wild-type (WTS) and SbIII-resistant (SbR) lines); Leishmania braziliensis [de Souza Moreira 2016]
- PTR1 (A4I067); Leishmania infantum, Leishmania infantum MHOM/MA/67/ITMAP-263 [Bhattacharya 2021]
- PTR1 (A4I067) (wild-type (WTS) and SbIII-resistant (SbR) lines); Leishmania infantum [de Souza Moreira 2016]
- PTR1 (O76290); Trypanosoma brucei, Trypanosoma brucei brucei [Shanks 2010, Mpamhanga 2009, Di Pisa 2017, Landi 2020, Shamshad 2020, Linciano 2020, Kimuda 2019, Tassone 2021]
- PTR1 (P42556); Leishmania tarentolae [Zhao 2003]
- PTR1 (Q01782); Leishmania major [McLuskey 2004, Cavazzuti 2008, Di Pisa 2017, Shamshad 2020, Linciano 2020, Phadke 2020, Labine 2020, Herrmann 2017, Herrera-Acevedo 2021]
- Q6QDB5; Leishmania donovani [Kaur 2009, Barrack 2011]
- Q6QDB5 (clinical isolate); Leishmania donovani [Kumar 2004]
- Q6QDB5 (clinical isolate, enzyme is degraded in the stationary phase of growth at the time when the parasites are undergoing metacyclogenesis); Leishmania donovani [Kumar 2007]
- Tb08.26N11.790;Tb927.8.2210 (Q581W1); Trypanosoma brucei [Tulloch 2010]
- tcptr1 (O44029); Trypanosoma cruzi [Kimuda 2019]

Reaction and mechanism:
- 5,6,7,8-tetrahydrobiopterin + 2 NADP+ = biopterin + 2 NADPH + 2 H+ (conserved residue Tyr194 forms hydrogen bonds with the nucleophilic center of the substrate and stabilizes the transition state, conserved residue Lys198 lowers the pKa of the tyrosine, helps to stabilize the transition state, and may function as proton source for the tyrosine); Leishmania donovani [Kumar 2004]
- 5,6,7,8-tetrahydrobiopterin + 2 NADP+ = biopterin + 2 NADPH + 2 H+ (ordered sequential reaction mechanism); Leishmania major [Nare 1997b]
- 5,6,7,8-tetrahydrobiopterin + 2 NADP+ = biopterin + 2 NADPH + 2 H+ (ordered ternary complex mechanism with NADPH binding first and NADP+ dissociating after the reduced pteridine. The enzyme transfers the pro-S hydride of NADPH to carbon 6 on the si face of dihydrofolate); Leishmania major [Luba 1998]
- 5,6,7,8-tetrahydrobiopterin + 2 NADP+ = biopterin + 2 NADPH + 2 H+ (the enzyme exhhibits a ping-pong mechanism); Leishmania major [Leite 2017]

Natural substrates and products:
- enzyme PTR1 synthesizes the formation of tetrahydrobiopterin from biopterin via dihydrobiopterin or from the quinoide form dihydrobiopterin, pathway overview; Leishmania major, Trypanosoma brucei brucei [Linciano 2020]
- enzyme is associated with folate metabolism, responsible for salvage of pterins and reduction of folates; Leishmania donovani [Kumar 2004]
- enzyme is used by the organism to bypass antifolate inhibition, catalytic pathway; Leishmania tarentolae [Zhao 2003]
- primary enzyme mediating pteridine salvage; Leishmania major [Bello 1994]
- the enzyme is involved in the resistance to the methotrexate, aminopterin and trimethoprim antifolates; Trypanosoma cruzi, Trypanosoma cruzi Y [Robello 1997]
- the enzyme mediates the synthesis of tetrahydropteridines; Leishmania tarentolae, Leishmania major [Nare 1997a]
- 2 biopterin + 3 NADPH + 3 H+ -> dihydrobiopterin + tetrahydrobiopterin + 3 NADP+ (essential enzyme of pterin and folate metabolism); Leishmania donovani [Kumar 2007]
- 2 biopterin + 3 NADPH + 3 H+ -> dihydrobiopterin + tetrahydrobiopterin + 3 NADP+ (salvage of pterins, enzyme acts as a metabolic bypass for drugs targeting dihydrofolate reductase, PTR1 contributes about 10% of the reduction of folates in wild-type cells while the remaining 90% is due to the activity of dihydrofolate reductase-thymidylate synthase (EC 1.5.1.3)); Leishmania donovani [Kumar 2008]
- 6-biopterin + NADPH + H+ -> 5,6,7,8-tetrahydrobiopterin + NADP+; Leishmania sp., Leishmania sp. BK-2007 [Kazemi 2010]
- 7,8-dihydrobiopterin + NADPH + H+ -> 5,6,7,8-tetrahydrobiopterin + NADP+; Leishmania major, Agrobacterium fabrum, Agrobacterium fabrum C58, Agrobacterium fabrum ATCC 33970, Trypanosoma brucei brucei, Leishmania infantum, Leishmania infantum MHOM/MA/67/ITMAP-263 [Labine 2020, Herrmann 2017, Kimuda 2019, Tassone 2021, Bhattacharya 2021]
- 7,8-dihydrobiopterin + NADPH + H+ -> 5,6,7,8-tetrahydrobiopterin + NADP+ (best substrate); Leishmania major, Leishmania amazonensis, Leishmania braziliensis, Leishmania panamensis [Herrera-Acevedo 2021]
- 7,8-dihydrofolate + NADPH + H+ -> 5,6,7,8-tetrahydrofolate + NADP+; Trypanosoma cruzi, Trypanosoma brucei brucei [Kimuda 2019, Tassone 2021]
- additional information; comment, then products: essential for the salvage of pterins (not stated); Trypanosoma cruzi, Leishmania major [Cavazzuti 2008]
- biopterin + 2 NADPH + 2 H+ -> 5,6,7,8-tetrahydrobiopterin + 2 NADP+; Leishmania donovani, Trypanosoma brucei, Leishmania major, Leishmania guyanensis, Leishmania amazonensis, Leishmania braziliensis, Leishmania infantum [Barrack 2011, Spinks 2011, Leite 2017, de Souza Moreira 2016, Khalaf 2014, Di Pisa 2017]
- biopterin + NADPH + H+ -> 7,8-dihydrobiopterin + NADP+; Leishmania major, Trypanosoma brucei brucei [Labine 2020, Kimuda 2019, Tassone 2021]
- biopterin + NADPH + H+ -> dihydrobiopterin + NADP+; Leishmania major, Trypanosoma brucei brucei [Linciano 2020]
- dihydrobiopterin + NADPH + H+ -> 5,6,7,8-tetrahydrobiopterin + NADP+; Trypanosoma brucei brucei, Leishmania major [Landi 2020, Linciano 2020]
- folate + NADPH + H+ -> 7,8-dihydrofolate + NADP+; Trypanosoma cruzi [Kimuda 2019]
- folate + NADPH + H+ -> 7,8-dihydrofolate + tetrahydrofolate + NADP+; Leishmania donovani [Kumar 2008]
- folate + NADPH + H+ -> 7,8-dihydrofolate + tetrahydrofolate + NADP+ (essential enzyme of pterin and folate metabolism); Leishmania donovani [Kumar 2007]
- folate + NADPH + H+; comment, then products: reaction of EC 1.5.1.3 7,8-dihydrofolate + NADP+; Trypanosoma brucei brucei [Tassone 2021]

Substrates and products:
- 7,8-dihydro-L-biopterin and pyrimethamine (PMA) interact with enzyme residues S112, Y194, L226, and S227, molecular dynamics and docking study, overview; Leishmania major [Herrera-Acevedo 2021]
- NADPH binds first, the enzyme-NADPH complex binds the substrate; Leishmania donovani [Kumar 2004]
- enzyme PruA does not exhibit pteridine reductase activity with 7,8-dihydrofolate or fully oxidized pterins. PruA exhibits maximal catalytic efficiency with H2BPt, while both H2MPt and 7,8-dihydroneopterin (H2NPt) also serve as competent substrates. Substrate specificity, overview. No activity with 7,8-dihydrofolate, biopterin, and folate; Agrobacterium fabrum, Agrobacterium fabrum C58, Agrobacterium fabrum ATCC 33970 [Labine 2020]
- no activity with quinoid dihydrobiopterin; Leishmania major [Bello 1994]
- substrate specificity, overview; Leishmania major [Labine 2020]
- thermal shift enzyme assay optimization; Leishmania major [Leite 2017]
- 7,8-dihydrobiopterin + NADPH + H+ -> 5,6,7,8-tetrahydrobiopterin + NADP+; Trypanosoma brucei brucei [Tassone 2021]
- 7,8-dihydrobiopterin + NADPH + H+ -> 5,6,7,8-tetrahydrobiopterin + NADP+ (best substrate); Agrobacterium fabrum, Agrobacterium fabrum C58, Agrobacterium fabrum ATCC 33970 [Labine 2020]
- 7,8-dihydrobiopterin + NADPH + H+ -> 5,6,7,8-tetrahydrobiopterin + NADP+ (low activity); Leishmania major [Labine 2020]
- 7,8-dihydrofolate + NADPH + H+ -> 5,6,7,8-tetrahydrofolate + NADP+; Trypanosoma brucei brucei [Tassone 2021]
- 7,8-dihydrofolate + NADPH + H+ -> 5,6,7,8-tetrahydrofolate + NADP+ (low activity); Leishmania major [Labine 2020]
- 7,8-dihydromonapterin + NADPH + H+ -> 5,6,7,8-tetrahydromonapterin + NADP+ (cf. EC 1.5.1.50, moderate activity); Agrobacterium fabrum, Agrobacterium fabrum C58, Agrobacterium fabrum ATCC 33970 [Labine 2020]
- 7,8-dihydroneopterin + NADPH + H+ -> 5,6,7,8-tetrahydroneopterin + NADP+ (stereoisomer of biopterin, moderate activity); Agrobacterium fabrum, Agrobacterium fabrum C58, Agrobacterium fabrum ATCC 33970 [Labine 2020]
- biopterin + 2 NADPH + 2 H+ -> 5,6,7,8-tetrahydrobiopterin + 2 NADP+; Leishmania donovani [Kaur 2010b]
- biopterin + 2 NADPH + 2 H+ -> 5,6,7,8-tetrahydrobiopterin + 2 NADP+ (substrate binding structure); Trypanosoma brucei [Khalaf 2014]
- biopterin + NADPH + H+ -> 7,8-dihydrobiopterin + NADP+; Trypanosoma brucei brucei [Tassone 2021]
- biopterin + NADPH + H+ -> 7,8-dihydrobiopterin + NADP+ (best substrate); Leishmania major [Labine 2020]
- biopterin + NADPH + H+ -> dihydrobiopterin + NADP+; Trypanosoma brucei, Leishmania major [Ong 2011]
- Biopterin + NADPH -> 5,6,7,8-Tetrahydrobiopterin + NADP+; Leishmania tarentolae, Leishmania major, Trypanosoma brucei [Nare 1997a, Nare 1997b, Hardy 1997, Leblanc 1998, Wang 1997, Luba 1998, Dawson 2006]
- Biopterin + NADPH -> 5,6,7,8-Tetrahydrobiopterin + NADP+ (2-step reaction via intermediate 7,8-dihydrobiopterin); Leishmania tarentolae [Zhao 2003]
- Biopterin + NADPH -> 5,6,7,8-Tetrahydrobiopterin + NADP+ (activity with NADH is less than 5% of the activity with NADPH); Leishmania major [Bello 1994]
- Biopterin + NADPH -> 5,6,7,8-Tetrahydrobiopterin + NADP+ (no activity with NADH and NADP+); Trypanosoma cruzi, Trypanosoma cruzi Y [Robello 1997]
- dihydrobiopterin + NADPH + H+ -> 5,6,7,8-tetrahydrobiopterin + NADP+; Trypanosoma brucei, Leishmania major [Ong 2011]
- dihydrobiopterin + NADPH -> 5,6,7,8-tetrahydrobiopterin + NADP+; Trypanosoma brucei [Dawson 2006]
- Dihydrobiopterin + NADPH -> ?; Leishmania tarentolae, Leishmania major, Trypanosoma cruzi, Trypanosoma cruzi Y [Nare 1997a, Robello 1997, Nare 1997b, Hardy 1997, Leblanc 1998, Bello 1994, Wang 1997]
- dihydrobiopterin + NADPH <=> 5,6,7,8-tetrahydrobiopterin + NADP+; Trypanosoma brucei [Shanks 2010, Mpamhanga 2009]
- Dihydrofolate + NADPH -> 5,6,7,8-Tetrahydrofolate + NADP+; Leishmania tarentolae, Leishmania major, Trypanosoma cruzi, Trypanosoma cruzi Y, Trypanosoma brucei [Nare 1997a, Robello 1997, Nare 1997b, Bello 1994, Dawson 2006]
- Dihydroneopterin + NADPH -> ?; Leishmania tarentolae, Leishmania major [Nare 1997a]
- Dihydroneopterin + NADPH -> ? (no activity); Trypanosoma cruzi [Robello 1997]
- dihydrosepiapterin + NADPH -> ?; Leishmania tarentolae, Leishmania major [Nare 1997a]
- dihydrosepiapterin + NADPH -> ? (no activity); Trypanosoma cruzi [Robello 1997]
- essential for the salvage of pterins; products: (not stated); Trypanosoma cruzi, Leishmania major [Cavazzuti 2008]
- folate + NADPH + H+ -> 7,8-dihydrofolate + NADP+ (high activity, see also EC 1.5.1.3); Leishmania major [Labine 2020]
- folate + NADPH + H+ reaction of EC 1.5.1.3; products: 7,8-dihydrofolate + NADP+; Trypanosoma brucei brucei [Tassone 2021]
- folate + NADPH -> 5,6,7,8-tetrahydrofolate + NADP+; Leishmania tarentolae, Leishmania major, Trypanosoma cruzi, Trypanosoma cruzi Y, Trypanosoma brucei [Nare 1997a, Robello 1997, Bello 1994, Wang 1997, Luba 1998, Dawson 2006]
- quinonoid 6,7-dimethyl-7,8-dihydropterin + NADPH + H+ -> ?; Trypanosoma brucei, Leishmania major [Ong 2011]
- quinonoid dihydrobiopterin + NADPH + H+ -> tetrahydrobiopterin + NADP+; Trypanosoma brucei, Leishmania major [Ong 2011]

Cofactors:
- NADPH; Leishmania major, Trypanosoma brucei, Leishmania donovani, Trypanosoma cruzi, Leishmania sp., Trypanosoma brucei brucei, Agrobacterium fabrum, Leishmania amazonensis, Leishmania braziliensis, Leishmania panamensis, Leishmania infantum [Luba 1998, Dawson 2006, Kumar 2007, Kumar 2008, Cavazzuti 2008, Kaur 2010b, Barrack 2011, Kazemi 2010, Ong 2011, Sahi 2012, Leite 2017, Di Pisa 2017, Landi 2020, Shamshad 2020, Linciano 2020, Labine 2020, Herrmann 2017, Herrera-Acevedo 2021, Tassone 2021, Bhattacharya 2021]
- NADPH (binding site is located at residues Gly13 to Arg39, recognition motif GXXXRXG); Leishmania donovani [Kumar 2004]
- NADPH (binding structure); Leishmania tarentolae [Zhao 2003]
- NADPH (cofactor binding structure); Trypanosoma brucei [Khalaf 2014]
- NADPH (dependent on); Leishmania tarentolae, Leishmania major, Trypanosoma cruzi, Trypanosoma brucei, Leishmania guyanensis, Leishmania amazonensis, Leishmania braziliensis, Leishmania infantum, Trypanosoma brucei brucei [Nare 1997a, Robello 1997, Bello 1994, McLuskey 2004, Spinks 2011, de Souza Moreira 2016, Kimuda 2019]

Inhibitors (-):
- a Cosseq genome-wide gain of function screen is performed against methotrexate and against the two thymidylate synthase inhibitors 5-fluorouracil and pemetrexed; Leishmania infantum [Bhattacharya 2021]
- an in-house database of 360 kauranes (tetracyclic diterpenes) is generated, and a combined ligand- and structure-based virtual screening (VS) approach is performed to select potential inhibitors of Leishmania major (Lm) pteridine reductase I (PTR1). The best-ranked kauranes are employed to verify the validity of the VS approach through LmPTR1 enzyme inhibition assay, molecular dynamics and docking calculations and simulations. Inhibitor synthesis and structure-activity relationship, enzyme-inhibitor interaction analysis using LmPTR1 crystal structure (PDB ID 1E7W) in complex with its respective inhibitor, methotrexate (PDB ID MTX), overview; Leishmania amazonensis, Leishmania braziliensis, Leishmania major, Leishmania panamensis [Herrera-Acevedo 2021]
- chromen-4-one derivatives as pteridine reductase 1 (PTR1) inhibitors, observed and predicted binding modes of the compounds, docking and modeling, overview. There are differences between the binding modes of the chromen-4-one and the chroman-4-one moiety. No inhibition by 3,6-dihydroxy-2-(4-hydroxyphenyl)-4H-1-benzopyran-4-one at 0.05 mM; Trypanosoma brucei [Di Pisa 2017]
- chromen-4-one derivatives as pteridine reductase 1 (PTR1) inhibitors, observed and predicted binding modes of the compounds, docking and modeling, overview. There are differences between the binding modes of the chromen-4-one and the chroman-4-one moiety. No inhibition by 3,6-dihydroxy-2-(4-hydroxyphenyl)-4H-1-benzopyran-4-one at 0.05 mM. Only the (R)-isomers bind in the active site; Leishmania major [Di Pisa 2017]
- design, docking, and absorption, distribution, metabolism, excretion, and toxicity (ADMET) prediction studies of 2-substituted-5-[(6-substituted-1H-benzimidazol-2yl)methyl]azole derivatives as PTR1 inhibitors. Molecular docking studies using the enzyme crystal structure (PDB ID 1E92) and detailed interaction analysis of compounds with the enzyme, overview. All compounds follow Lipinski's rule of five and can be considered as good oral candidates; Leishmania major [Phadke 2020]
- docking study, structure-function analysis, and drug design. The effects of several factors on docking accuracy, including ligand and protein flexibility, are analyzed; Leishmania major, Trypanosoma brucei brucei [Shamshad 2020]
- identification of a 2,4-diaminopyrimidine scaffold targeting Trypanosoma brucei pteridine reductase 1 from the LIBRA compound library screening campaign, screening of the LIBRA compound library against Trypanosoma brucei and Leishmania major pteridine reductase 1, TbPTR1 and LmPTR1, NMR study, overview. Nine compounds are active against parasitic PTR1 and are selected for cell-based parasite screening, as single agents and in combination with methotrexate (MTX). The most interesting TbPTR1 inhibitor identified is 4-(benzyloxy)pyrimidine-2,6-diamine (LIB_66). Subsequently, 6 different LIB_66 derivatives are synthesized to explore its structure-activity relationship (SAR) and absorption, distribution, metabolism, excretion and toxicity (ADMET) properties. The compounds are more inhibitory against the enzyme from Trypanosoma brucei compared to the enzyme from Leishmania major. Docking study and molecular modelling; Leishmania major [Linciano 2020]
- identification of a 2,4-diaminopyrimidine scaffold targeting Trypanosoma brucei pteridine reductase 1 from the LIBRA compound library screening campaign, screening of the LIBRA compound library against Trypanosoma brucei and Leishmania major pteridine reductase 1, TbPTR1 and LmPTR1, NMR study, overview. Nine compounds are active against parasitic PTR1 and are selected for cell-based parasite screening, as single agents and in combination with methotrexate (MTX). The most interesting TbPTR1 inhibitor identified is 4-(benzyloxy)pyrimidine-2,6-diamine (LIB_66). Subsequently, 6 different LIB_66 derivatives are synthesized to explore its structure-activity-relationship (SAR) and absorption, distribution, metabolism, excretion and toxicity (ADMET) properties. The compounds are more inhibitory against the enzyme from Trypanosoma brucei compared to the enzyme from Leishmania major. Docking study and molecular modelling; N4,N6-dibenzylpyrimidine-2,4,6-triamine is not inhibitory; Trypanosoma brucei brucei [Linciano 2020]
- in silico identification and in vitro evaluation of natural inhibitors of Leishmania major pteridine reductase I. No inhibition by phillyrin, magnolin, and isosakuranetin. Docking study of inhibitors using the structure of LmPTR1 (PDB ID 2BFM), co-crystallized with NADP+, structure modeling, overview. Apart from salvianolic acid A (5), the most active inhibitors share structural features with certain similarities, such as engaging in Pi-Pi interactions with the nicotinamide moiety, namely, a flavone, a flavonol, a flavanone, or a four-chromanone system; Leishmania major [Herrmann 2017]
- monocyclic and bicyclic aromatic systems have been proposed as inhibitors of Trypanosoma brucei PTR1 (TbPTR1), but the size of the catalytic cavity allows the accommodation of expanded molecular cores. Inhibitor development and evaluation, overview; Trypanosoma brucei brucei [Landi 2020]
- relatively insensitive to methorexate; Leishmania major [Luba 1998]
- structure-based design and synthesis of 61 antiparasitic pyrrolopyrimidines targeting pteridine reductase 1, with input from crystal structures of 23 of these compounds complexed with enzyme PTR1, structure-activity relationships, inhibition mechanism, overview. Analysis of eight compounds sufficiently active in vivo evaluation in HEK cells, pharmacokinetic properties; Trypanosoma brucei [Khalaf 2014]
- structure-based inhibitor development; Leishmania major [McLuskey 2004]
- successful dual inhibition of Trypanosoma brucei dihydrofolate reductase (TbDHFR, EC 1.5.1.3) and Trypanosoma brucei pteridine reductase 1 (TbPTR1) has implications in the exploitation of anti-folates. Molecular docking of a ligand library of 5742 compounds against TbPTR1 and identification of compounds showing promising binding modes. The protein-ligand complexes are subjected to molecular dynamics to characterize their molecular interactions and energetics, followed by in vitro testing. Five compounds show low micromolar Trypanosome growth inhibition in in vitro experiments that might be acting by inhibition of TbPTR1. Docking study with TbPTR1 and comparison with Trypanosoma cruzi PTR2, molecular dynamics, overview; Trypanosoma brucei brucei, Trypanosoma cruzi [Kimuda 2019]
- the enzyme is considered a promising target for anti-leishmanial drug development and several inhibitors that share the substrate scaffold. Design of a series of thiazolidine-2,4-dione derivatives as PTR1 inhibitors by employing the thiazolidinone ring as a bioisosteric replacement for pteridine/purine ring, docking studies, molecular dynamics simulations, and inhibition mechanism, overview; Leishmania major [Leite 2017]
- (-)-epicatechin-3-gallate; Leishmania major [Herrmann 2017]
- (1R,4S,6R)-4-hydroxy-3-methyl-6-(propan-2-yl)cyclohex-2-en-1-yl 5beta,8alpha,10alpha,13alpha-kaura-9(11),16-dien-18-oate; Leishmania amazonensis, Leishmania braziliensis, Leishmania major, Leishmania panamensis [Herrera-Acevedo 2021]
- (1R,4S,6R)-4-hydroxy-3-methyl-6-(propan-2-yl)cyclohex-2-en-1-yl 5beta,8alpha,9beta,10alpha,13alpha-kaur-16-en-18-oate; Leishmania amazonensis, Leishmania braziliensis, Leishmania major, Leishmania panamensis [Herrera-Acevedo 2021]
- (2-amino-2,3-dihydro-1H-benzimidazol-1-yl)(phenyl)methanone; Trypanosoma brucei [Spinks 2011]
- (2E,4E)-N-(2-methylpropyl)dodeca-2,4-dienamide; Leishmania donovani [Sahi 2012]
- (2E,4E)-N-(2-methylpropyl)octadeca-2,4-dienamide; Leishmania donovani [Sahi 2012]
- (2E,4E,12E)-13-(benzo[d][1,3]dioxol-5-yl)-N-isobutyltrideca-2,4,12-trienamide; Leishmania donovani [Sahi 2012]
- (4-fluoro-phenyl)-6-methyl-2-thioxo-1,2,3,4-tetrahydro-pyrimidine-5-carboxylic acid ethyl ester; Leishmania donovani [Kumar 2008]
- (4-fluoro-phenyl)-6-methyl-2-thioxo-1,2,3,4-tetrahydropyrimidine-5-carboxylic acid ethyl ester (treatment with 98 microM resulted in reduction of viable cells from 96.5% (control) to 9.86% after 5 h); Leishmania donovani [Singh 2009]
- (4S)-4-[[(4-[[(2,4-diaminopteridin-6-yl)methyl](methyl)amino]phenyl)carbonyl]amino]-5-oxohexanoic acid; Leishmania major, Trypanosoma cruzi [Cavazzuti 2008]
- ([5-[(1H-benzimidazol-2-yl)methyl]-1,3,4-oxadiazol-2-yl]sulfanyl)acetic acid; Leishmania major [Phadke 2020]
- ([5-[(1H-benzimidazol-2-yl)methyl]-4H-1,2,4-triazol-3-yl]sulfanyl)acetic acid; Leishmania major [Phadke 2020]
- ([5-[(6-nitro-1H-benzimidazol-2-yl)methyl]-1,3,4-oxadiazol-2-yl]sulfanyl)acetic acid; Leishmania major [Phadke 2020]
- ([5-[(6-nitro-1H-benzimidazol-2-yl)methyl]-4H-1,2,4-triazol-3-yl]sulfanyl)acetic acid; Leishmania major [Phadke 2020]
- (Z)-5-(2,4-dichlorobenzylidene)-thiazolidine-2,4-dione; Leishmania major [Leite 2017]
- (Z)-5-(2-bromo-5-methoxybenzylidene)-thiazolidine-2,4-dione; Leishmania major [Leite 2017]
- (Z)-5-(2-bromo-6-fluorobenzylidene)-thiazolidine-2,4-dione; Leishmania major [Leite 2017]
- (Z)-5-(2-hydroxy-3-bromo-5-chlorobenzylidene)-thiazolidine-2,4-dione (a noncompetitive inhibitor that binds in the same site as the cofactor); Leishmania major [Leite 2017]
- (Z)-5-(2-hydroxy-5-chlorobenzylidene)-thiazolidine-2,4-dione; Leishmania major [Leite 2017]
- 1-(2,5-dichlorobenzyl)-2,3-dihydro-1H-benzimidazol-2-amine; Trypanosoma brucei [Spinks 2011]
- 1-(2-chlorobenzyl)-2,3-dihydro-1H-benzimidazol-2-amine; Trypanosoma brucei [Spinks 2011]
- 1-(2-fluorobenzyl)-1H-benzimidazol-2-amine; Trypanosoma brucei [Spinks 2011]
- 1-(2-methylbenzyl)-1H-benzimidazol-2-amine; Trypanosoma brucei [Spinks 2011]
- 1-(2-phenylethyl)-2,3-dihydro-1H-benzimidazol-2-amine; Trypanosoma brucei [Spinks 2011]
- 1-(3,4-dichlorobenzyl)-1H-benzimidazol-2-amine; Trypanosoma brucei [Spinks 2011]
- 1-(3,4-dichlorobenzyl)-2,3-dihydro-1H-benzimidazol-2-amine; Trypanosoma brucei [Spinks 2011]
- 1-(3,4-dichlorobenzyl)-4-methoxy-1H-benzimidazol-2-amine; Trypanosoma brucei [Spinks 2011]
- 1-(3,4-dichlorobenzyl)-4-phenyl-1H-benzimidazol-2-amine; Trypanosoma brucei [Spinks 2011]
- 1-(3,4-dichlorobenzyl)-4-propoxy-1H-benzimidazol-2-amine; Trypanosoma brucei [Spinks 2011]
- 1-(3,4-dichlorobenzyl)-5,6-dimethyl-1H-benzimidazol-2-amine; Trypanosoma brucei [Spinks 2011]
- 1-(3,4-dichlorobenzyl)-7-methoxy-1H-benzimidazol-2-amine; Trypanosoma brucei [Spinks 2011]
- 1-(3,4-dichlorobenzyl)-7-phenyl-1H-benzimidazol-2-amine; Trypanosoma brucei [Spinks 2011]
- 1-(3,4-dichlorobenzyl)-7-propoxy-1H-benzimidazol-2-amine; Trypanosoma brucei [Spinks 2011]
- 1-(3,4-dichlorophenyl)-6,6-dimethyl-1,6-dihydro-1,3,5-triazine-2,4-diamine competitive inhibition; Trypanosoma brucei brucei [Tassone 2021]
- 1-(3,4-dichlorophenyl)-6-(4-nitrophenyl)-1,6-dihydro-1,3,5-triazine-2,4-diamine competitive inhibition; Trypanosoma brucei brucei [Tassone 2021]
- 1-(3,4-methylenedioxyphenyl)-(1E)-tetradecene; Leishmania donovani [Sahi 2012]
- 1-(3,5-dichlorobenzyl)-1H-benzimidazol-2-amine; Trypanosoma brucei [Spinks 2011]
- 1-(3-chlorobenzyl)-2,3-dihydro-1H-benzimidazol-2-amine; Trypanosoma brucei [Spinks 2011]
- 1-(4-bromobenzyl)-1H-benzimidazol-2-amine; Trypanosoma brucei [Spinks 2011]
- 1-(4-chlorobenzyl)-2,3-dihydro-1H-benzimidazol-2-amine; Trypanosoma brucei [Spinks 2011]

References:
[Nare 1997a] Nare, B.; Hardy, L.W.; Beverley, S.M. The roles of pteridine reductase 1 and dihydrofolate reductase-thymidylate synthase in pteridine metabolism in the protozoan parasite Leishmania major (1997), J. Biol. Chem., 272, 13883-13891.
[Robello 1997] Robello, C.; Navarro, P.; Castanys, S.; Gamarro, F. A pteridine reductase gene ptr1 contiguous to a P-glycoprotein confers resistance to antifolates in Trypanosoma cruzi (1997), Mol. Biochem. Parasitol., 90, 525-535.
[Nare 1997b] Nare, B.; Luba, J.; Hardy, L.W.; Beverley, S. New approaches to Leishmania chemotherapy: pteridine reductase 1 (PTR1) as a target and modulator of antifolate sensitivity (1997), Parasitology, 114, 101-110.
[Hardy 1997] Hardy, L.W.; Matthews, W.; Nare, B.; Beverley, S.M. Biochemical and genetic tests for inhibitors of Leishmania pteridine pathways (1997), Exp. Parasitol., 87, 157-169.
[Leblanc 1998] Leblanc, E.; Papadopoulou, B.; Bernatchez, C.; Ouellette, M. Residues involved in co-factor and substrate binding of the short-chain dehydrogenase/reductase PTR1 producing methotrexate resistance in Leishmania (1998), Eur. J. Biochem., 251, 768-774.
[Bello 1994] Bello, A.R.; Nare, B.; Freedman, D.; Hardy, L.; Beverly, S.M. PTR1: a reductase mediating salvage of oxidized pteridines and methotrexate resistance in the protozoan parasite Leishmania major (1994), Proc. Natl. Acad. Sci. USA, 91, 11442-11446.
[Wang 1997] Wang, J.; Leblanc, E.; Chang, C.F.; Papadopoulou, B.; Bray, T.; Witheley, J.M.; Lin, S.X.; Quellette, M. Pterin and folate reduction by the Leishmania tarentolae H locus short-chain dehydrogenase/reductase PTR1 (1997), Arch. Biochem. Biophys., 342, 197-202.
[Luba 1998] Luba, J.; Nare, B.; Liang, P.H.; Anderson, K.S.; Beverley, S.M.; Hardy, L.W. Leishmania major pteridine reductase 1 belongs to the short chain dehydrogenase family: stereochemical and kinetic evidence (1998), Biochemistry, 37, 4093-4104.
[Zhao 2003] Zhao, H.; Bray, T.; Ouellette, M.; Zhao, M.; Ferre, R.A.; Matthews, D.; Whiteley, J.M.; Varughese, K.I. Structure of pteridine reductase (PTR1) from Leishmania tarentolae (2003), Acta Crystallogr. Sect. D, 59, 1539-1544.
[McLuskey 2004] McLuskey, K.; Gibellini, F.; Carvalho, P.; Avery, M.A.; Hunter, W.N. Inhibition of Leishmania major pteridine reductase by 2,4,6-triaminoquinazoline: structure of the NADPH ternary complex (2004), Acta Crystallogr. Sect. D, 60, 1780-1785.
[Kumar 2004] Kumar, P.; Kothari, H.; Singh, N. Overexpression in Escherichia coli and purification of pteridine reductase (PTR1) from a clinical isolate of Leishmania donovani (2004), Protein Expr. Purif., 38, 228-236.
[Schuettelkopf 2005] Schuettelkopf, A.W.; Hardy, L.W.; Beverley, S.M.; Hunter, W.N. Structures of Leishmania major pteridine reductase complexes reveal the active site features important for ligand binding and to guide inhibitor design (2005), J. Mol. Biol., 352, 105-116.
[Dawson 2006] Dawson, A.; Gibellini, F.; Sienkiewicz, N.; Tulloch, L.B.; Fyfe, P.K.; McLuskey, K.; Fairlamb, A.H.; Hunter, W.N. Structure and reactivity of Trypanosoma brucei pteridine reductase: inhibition by the archetypal antifolate methotrexate (2006), Mol. Microbiol., 61, 1457-1468.
[Kumar 2007] Kumar, P.; Sundar, S.; Singh, N. Degradation of pteridine reductase 1 (PTR1) enzyme during growth phase in the protozoan parasite Leishmania donovani (2007), Exp. Parasitol., 116, 182-189.
[Kumar 2008] Kumar, P.; Kumar, A.; Verma, S.S.; Dwivedi, N.; Singh, N.; Siddiqi, M.I.; Tripathi, R.P.; Dube, A.; Singh, N. Leishmania donovani pteridine reductase 1: biochemical properties and structure-modeling studies (2008), Exp. Parasitol., 120, 73-79.
[Cavazzuti 2008] Cavazzuti, A.; Paglietti, G.; Hunter, W.N.; Gamarro, F.; Piras, S.; Loriga, M.; Allecca, S.; Corona, P.; McLuskey, K.; Tulloch, L.; Gibellini, F.; Ferrari, S.; Costi, M.P. Discovery of potent pteridine reductase inhibitors to guide antiparasite drug development (2008), Proc. Natl. Acad. Sci. USA, 105, 1448-1453.
[Shanks 2010] Shanks, E.J.; Ong, H.B.; Robinson, D.A.; Thompson, S.; Sienkiewicz, N.; Fairlamb, A.H.; Frearson, J.A. Development and validation of a cytochrome c-coupled assay for pteridine reductase 1 and dihydrofolate reductase (2010), Anal. Biochem., 396, 194-203.
[Kaur 2009] Kaur, J.; Singh, B.K.; Tripathi, R.P.; Singh, P.; Singh, N. Leishmania donovani: a glycosyl dihydropyridine analogue induces apoptosis like cell death via targeting pteridine reductase 1 in promastigotes (2009), Exp. Parasitol., 123, 258-264.
[Mpamhanga 2009] Mpamhanga, C.P.; Spinks, D.; Tulloch, L.B.; Shanks, E.J.; Robinson, D.A.; Collie, I.T.; Fairlamb, A.H.; Wyatt, P.G.; Frearson, J.A.; Hunter, W.N.; Gilbert, I.H.; Brenk, R. One scaffold, three binding modes: novel and selective pteridine reductase 1 inhibitors derived from fragment hits discovered by virtual screening (2009), J. Med. Chem., 52, 4454-4465.
[Singh 2009] Singh, N.; Kaur, J.; Kumar, P.; Gupta, S.; Singh, N.; Ghosal, A.; Dutta, A.; Kumar, A.; Tripathi, R.; Siddiqi, M.I.; Mandal, C.; Dube, A. An orally effective dihydropyrimidone (DHPM) analogue induces apoptosis-like cell death in clinical isolates of Leishmania donovani overexpressing pteridine reductase 1 (2009), Parasitol. Res., 105, 1317-1325.
[Nare 2009] Nare, B.; Garraway, L.A.; Vickers, T.J.; Beverley, S.M. PTR1-dependent synthesis of tetrahydrobiopterin contributes to oxidant susceptibility in the trypanosomatid protozoan parasite Leishmania major (2009), Curr. Genet., 55, 287-299.
[Kaur 2010a] Kaur, J.; Singh, N.; Singh, B.K.; Dube, A.; Tripathi, R.P.; Singh, P.; Singh, N. Leishmania donovani: oral therapy with glycosyl 1,4-dihydropyridine analogue showing apoptosis like phenotypes targeting pteridine reductase 1 in intracellular amastigotes (2010), Exp. Parasitol., 125, 310-314.
[Kaur 2010b] Kaur, J.; Sundar, S.; Singh, N. Molecular docking, structure-activity relationship and biological evaluation of the anticancer drug monastrol as a pteridine reductase inhibitor in a clinical isolate of Leishmania donovani (2010), J. Antimicrob. Chemother., 65, 1742-1748.
[Tulloch 2010] Tulloch, L.B.; Martini, V.P.; Iulek, J.; Huggan, J.K.; Lee, J.H.; Gibson, C.L.; Smith, T.K.; Suckling, C.J.; Hunter, W.N. Structure-based design of pteridine reductase inhibitors targeting African sleeping sickness and the leishmaniases (2010), J. Med. Chem., 53, 221-229.
[Sienkiewicz 2010] Sienkiewicz, N.; Ong, H.B.; Fairlamb, A.H. Trypanosoma brucei pteridine reductase 1 is essential for survival in vitro and for virulence in mice (2010), Mol. Microbiol., 77, 658-671.
[Barrack 2011] Barrack, K.L.; Tulloch, L.B.; Burke, L.A.; Fyfe, P.K.; Hunter, W.N. Structure of recombinant Leishmania donovani pteridine reductase reveals a disordered active site (2011), Acta Crystallogr. Sect. F, 67, 33-37.
[Spinks 2011] Spinks, D.; Ong, H.B.; Mpamhanga, C.P.; Shanks, E.J.; Robinson, D.A.; Collie, I.T.; Read, K.D.; Frearson, J.A.; Wyatt, P.G.; Brenk, R.; Fairlamb, A.H.; Gilbert, I.H. Design, synthesis and biological evaluation of novel inhibitors of Trypanosoma brucei pteridine reductase 1 (2011), ChemMedChem, 6, 302-308.
[Kazemi 2010] Kazemi, B.; Tohidi, F.; Bandehpour, M.; Yarian, F. Molecular cloning, expression and enzymatic assay of pteridine reductase 1 from Iranian lizard Leishmania (2010), Iran. Biomed. J., 14, 97-102.
[Ong 2011] Ong, H.B.; Sienkiewicz, N.; Wyllie, S.; Fairlamb, A.H. Dissecting the metabolic roles of pteridine reductase 1 in Trypanosoma brucei and Leishmania major (2011), J. Biol. Chem., 286, 10429-10438.
[Sahi 2012] Sahi, S.; Tewatia, P.; Ghosal, S. Leishmania donovani pteridine reductase 1: comparative protein modeling and protein-ligand interaction studies of the leishmanicidal constituents isolated from the fruits of Piper longum (2012), J. Mol. Model., 18, 5065-5073.
[Leite 2017] Leite, F.H.A.; Froes, T.Q.; da Silva, S.G.; de Souza, E.I.M.; Vital-Fujii, D.G.; Trossini, G.H.G.; Pita, S.S.D.R.; Castilho, M.S. An integrated approach towards the discovery of novel non-nucleoside Leishmania major pteridine reductase 1 inhibitors (2017), Eur. J. Med. Chem., 132, 322-332 .
[de Souza Moreira 2016] de Souza Moreira, D.; Ferreira, R.F.; Murta, S.M. Molecular characterization and functional analysis of pteridine reductase in wild-type and antimony-resistant Leishmania lines (2016), Exp. Parasitol., 160, 60-66 .
[Khalaf 2014] Khalaf, A.I.; Huggan, J.K.; Suckling, C.J.; Gibson, C.L.; Stewart, K.; Giordani, F.; Barrett, M.P.; Wong, P.E.; Barrack, K.L.; Hunter, W.N. Structure-based design and synthesis of antiparasitic pyrrolopyrimidines targeting pteridine reductase 1 (2014), J. Med. Chem., 57, 6479-6494 .
[Di Pisa 2017] Di Pisa, F.; Landi, G.; Dello Iacono, L.; Pozzi, C.; Borsari, C.; Ferrari, S.; Santucci, M.; Santarem, N.; Cordeiro-Da-Silva, A.; Moraes, C.; Alcantara, L.; Fontana, V.; Freitas-Junior, L.; Gul, S.; Kuzikov, M.; Behrens, B.; Poehner, I.; Wade, R.; Costi, Chroman-4-one derivatives targeting pteridine reductase 1 and showing anti-parasitic activity (2017), Molecules, 22, E426 .
[Landi 2020] Landi, G.; Linciano, P.; Tassone, G.; Costi, M.P.; Mangani, S.; Pozzi, C. High-resolution crystal structure of Trypanosoma brucei pteridine reductase 1 in complex with an innovative tricyclic-based inhibitor (2020), Acta Crystallogr. Sect. D, 76, 558-564 .
[Shamshad 2020] Shamshad, H.; Hafiz, A.; Althagafi, I.I.; Saeed, M.; Mirza, A.Z. Characterization of the Trypanosoma brucei pteridine reductase active-site using computational docking and virtual screening techniques (2020), Curr. Comput. aided Drug Des., 16, 583-598 .
[Linciano 2020] Linciano, P.; Cullia, G.; Borsari, C.; Santucci, M.; Ferrari, S.; Witt, G.; Gul, S.; Kuzikov, M.; Ellinger, B.; Santarem, N.; Cordeiro da Silva, A.; Conti, P.; Bolognesi, M.L.; Roberti, M.; Prati, F.; Bartoccini, F.; Retini, M.; Piersanti, G.; Cavalli, A.; Goldoni, L.; Bertozzi, S.M.; Bertozzi, F.; , B. Identification of a 2,4-diaminopyrimidine scaffold targeting Trypanosoma brucei pteridine reductase 1 from the LIBRA compound library screening campaign (2020), Eur. J. Med. Chem., 189, 112047 .
[Phadke 2020] Phadke, S.; Somani, R.; Pathak, D. New benzimidazole derivatives as inhibitors of Pteridine reductase 1 design, molecular docking study and ADMET prediction (2020), J. Appl. Pharm. Sci., 10, 30-39 .
[Labine 2020] Labine, M.; DePledge, L.; Feirer, N.; Greenwich, J.; Fuqua, C.; Allen, K. Enzymatic and mutational analysis of the PruA pteridine reductase required for pterin-dependent control of biofilm formation in Agrobacterium tumefaciens (2020), J. Bacteriol., 202, e00098-20 .
[Herrmann 2017] Herrmann, F.C.; Sivakumar, N.; Jose, J.; Costi, M.P.; Pozzi, C.; Schmidt, T.J. In silico identification and in vitro evaluation of natural inhibitors of Leishmania major pteridine reductase I (2017), Molecules, 22, 2166 .
[Kimuda 2019] Kimuda, M.P.; Laming, D.; Hoppe, H.C.; Tastan Bishop, Oe. Identification of novel potential inhibitors of pteridine reductase 1 in Trypanosoma brucei via computational structure-based approaches and in vitro inhibition assays (2019), Molecules, 24, 142 .
[Herrera-Acevedo 2021] Herrera-Acevedo, C.; Flores-Gaspar, A.; Scotti, L.; Mendonca-Junior, F.J.B.; Scotti, M.T.; Coy-Barrera, E. Identification of kaurane-type diterpenes as inhibitors of Leishmania pteridine reductase I (2021), Molecules, 26, 0000 .
[Tassone 2021] Tassone, G.; Landi, G.; Linciano, P.; Francesconi, V.; Tonelli, M.; Tagliazucchi, L.; Costi, M.P.; Mangani, S.; Pozzi, C. Evidence of pyrimethamine and cycloguanil analogues as dual inhibitors of Trypanosoma brucei pteridine reductase and dihydrofolate reductase (2021), Pharmaceuticals, 14, 636 .
[Bhattacharya 2021] Bhattacharya, A.; Leprohon, P.; Ouellette, M. Combined gene deletion of dihydrofolate reductase-thymidylate synthase and pteridine reductase in Leishmania infantum (2021), PLoS Negl. Trop. Dis., 15, e0009377 .